A KEGG ortholog group

## Reactions catalysed
  3-Dehydrosphinganine + Acyl-CoA <=> Oxidized ceramide + CoA (R13552)

## Pathways
  Sphingolipid metabolism (map00600)
  Metabolic pathways (map01100)

This ortholog is bacterial ceramide synthase.
KEGG ortholog K28560
Symbol: bcerS
EC: 2.3.1.-

## Genes in model organisms
  Escherichia coli K-12 MG1655: yghO

## References
  Stankeviciute G et al. Convergent evolution of bacterial ceramide synthesis. Nat Chem Biol 18:305-312 (2022) PMID:34969973
